Transcription factor: ID2 (inhibitor of DNA binding 2)
Species: Homo sapiens
Database: TRRUST v2
Content: regulatory links found by sentence-based text mining and checked by hand

Activated targets (1):
- SNAI1 (snail family transcriptional repressor 1): PMID 22551584

Targets, direction not stated (1):
- TERT (telomerase reverse transcriptase): PMID 14611815
